MNXR137623: b-ketoacyl synthetase (Iso-C15:0)

Reaction: 4 CO2 + 8 NADP(+) + 4 ACP + iso-C15:0 ACP + 4 H2O = 4 Malonyl-acyl-carrierprotein- + 8 NADPH + Iso-C7:0 ACP
Not balanced or not checked.
EC numbers: 2.3.1.41 (beta-ketoacyl-[acyl-carrier-protein] synthase I)

The same reaction in each source database:
- ModelSEED rxn13668 (b-ketoacyl synthetase (Iso-C15:0); C150ISN): 8 NADPH + 8 H+ + 4 Malonyl-acyl-carrierprotein- + Iso-C7:0 ACP = 4 H2O + 8 NADP + 4 CO2 + 4 ACP + iso-C15:0 ACP
